Pitpnm2: innate immunity interactions
Curated in InnateDB. Organism: Mus musculus.

- Complex of 291 interactors (physical association; G3bp1 rna, Mug1 rna, Sepsecs rna, Kif24 rna, Rtn3 rna, Tmem210 rna, Bpifb5 rna, Bcas1 rna, Mamld1 rna, 4933411K16Rik rna, Mfge8 rna, Tead3 rna, Cope rna, P4htm rna, Dnttip1 rna, Rab11fip2 rna, Dnajc10 rna, Src rna, Fbxo28 rna, Fstl4 rna, Mrpl15 rna, Zc3h10 rna, Mob3b rna, Mt4 rna, Bdkrb1 rna, Hmox1 rna, 6030452D12Rik rna, Ubr3 rna, Ikbke rna, Ctnna1 rna, Dcaf7 rna, Kndc1 rna, Camk1g rna, Dcaf5 rna, Hira rna, Ranbp2 rna, Kpnb1 rna, Mink1 rna, BC025446 rna, 1700019G17Rik rna, Ddx17 rna, Taar9 rna, Pgf rna, Mapk8ip2 rna, Rps2 rna, Slc25a4 rna, Chid1 rna, Slc25a1 rna, Pycrl rna, Tmprss3 rna, Gm6460 rna, Draxin rna, Tnxb rna, Fus rna, Rangap1 rna, Stk17b rna, Gtpbp6 rna, Fgfr4 rna, Miox rna, 2310061C15Rik rna, Tnrc6c rna, Nlrc5 rna, Epn1 rna, Dlst rna, Neu1 rna, Asb13 rna, Rere rna, Luc7l2 rna, Srsf1 rna, Ccnc rna, Ebf4 rna, Chd4 rna, Mknk2 rna, Hadh rna, Scarf2 rna, 2310036O22Rik rna, Acsf2 rna, Cxcr4 rna, Ddi2 rna, Mtch2 rna, Zfp692 rna, Ifngr2 rna, March6 rna, Rundc3a rna, Snhg3 rna, Kpna2 rna, Sox15 rna, BC005537 rna, Hdac10 rna, Pcsk7 rna, Npm3 rna, Pfkl rna, Gabarap rna, Serpina10 rna, Ddx51 rna, Sdk2 rna, Csnk1g2 rna, Pi4ka rna, Rnf115 rna, Sumo3 rna, Gnpat rna, Masp2 rna, Tbrg4 rna, Vamp2 rna, Sdf2l1 rna, Alg9 rna, Cth rna, Parvg rna, Tssk5 rna, Sh3rf1 rna, Zranb2 rna, Sec24c rna, Recql5 rna, Psmd6 rna, Parl rna, Rsl24d1 rna, Rnf5 rna, Mdn1 rna, Rab4b rna, Rexo1 rna, Thumpd3 rna, Atp13a2 rna, Pou2af1 rna, Timm23 rna, Chd3 rna, Tmbim6 rna, Ifrd2 rna, Srsf5 rna, Gnas rna, Smg5 rna, Hnrnpab rna, Mal rna, Pex19 rna, Srpr rna, Rnf4 rna, Olfr1163 rna, Traf2 rna, Bap1 rna, Aspa rna, Shisa5 rna, Acaca rna, Ddx50 rna, Olfr684 rna, Rbx1 rna, Coq6 rna, Dtnb rna, Eif4g1 rna, Morc2a rna, Opn5 rna, Anapc2 rna, Lrrc33 rna, Rabggtb rna, Pdia6 rna, Tcf3 rna, Glt8d1 rna, Wdr61 rna, Inhbb rna, Adnp2 rna, Ilf3 rna, Ubp1 rna, Ranbp3 rna, R3hdm1 rna, Mcm7 rna, Xrn2 rna, Hiat1 rna, Mcm4 rna, Pa2g4 rna, P2rx4 rna, Dand5 rna, Slc29a1 rna, Elovl1 rna, Ccna2 rna, Rbm38 rna, Dtymk rna, Appbp2 rna, ORF61 rna, Mef2d rna, Mkrn1 rna, Tkt rna, Ddx49 rna, Dgkz rna, Amy1 rna, Nat10 rna, Ankzf1 rna, Cabin1 rna, Ptp4a2 rna, Lactb2 rna, Pml rna, Imp3 rna, Polr2d rna, Bst2 rna, Emd rna, 2010204K13Rik rna, D4Wsu53e rna, Lrrc71 rna, Rcl1 rna, Arhgap23 rna, Ahcy rna, Bhlhe40 rna, Cyb5r1 rna, Bag3 rna, Ivns1abp rna, Lphn1 rna, Ak2 rna, Spcs3 rna, Tug1 rna, Nedd8 rna, B4galt1 rna, Pitpnm2 rna, 2410001C21Rik rna, Actc1 rna, Rasal1 rna, Rnf123 rna, TDPOZ1 rna, 1300001I01Rik rna, Xrcc6bp1 rna, Rer1 rna, Cyb5b rna, Pcnp rna, Stmn1 rna, Nup62 rna, Gna11 rna, Ncapd2 rna, Dpp7 rna, Vipas39 rna, Arfgap1 rna, Cd72 rna, Mll2 rna, Klhdc2 rna, Mll3 rna, Rmnd1 rna, 2810008D09Rik rna, Wdr77 rna, Slc35c2 rna, Tlk2 rna, Pdcd6 rna, Irf3 rna, Rgl2 rna, Rrnad1 rna, Clk1 rna, BC005624 rna, Zcchc17 rna, Fermt3 rna, Dync1li1 rna, Ing4 rna, Ace rna, Mettl22 rna, Tef rna, Dnaja3 rna, Pafah1b3 rna, Pdcd11 rna, Atp2a1 rna, Sall1 rna, Ctsa rna, Atg4d rna, Rbm6 rna, Slc25a12 rna, Psmb7 rna, Dctn2 rna, Ino80 rna, Chtop rna, Fbxl3 rna, Bmi1 rna, Csnk1d rna, Arl1 rna, Clcn4-2 rna, Tuba3a rna, Oxct1 rna, Trim25 rna, Tbc1d23 rna, Pnp rna, Mbtd1 rna, Trim11 rna, Akt3 rna, Kif1c rna, Prpsap1 rna, Smap2 rna, Larp1 rna, Olfr456 rna, Supt4h1 rna, Spata2 rna, Uhrf1bp1l rna, Sae1 rna). rna immunoprecipitation, B cell, spleen, PMID 23553835